Solute carrier family 9
Organism: Homo sapiens
Source: HGNC, mainclass

Members (14):
SLC9A1, SLC9A2, SLC9A3, SLC9A4, SLC9A5, SLC9A6, SLC9A7, SLC9A8, SLC9A9, SLC9B1, SLC9B2, SLC9C1, SLC9C2, TMCO3